# 2-O-(6-Phospho-alpha-mannosyl)-D-glycerate
KEGG compound C16699
Also called: 2-O-(6-Phospho-alpha-D-mannosyl)-D-glycerate

Properties
* Formula: C9H17O12P
* Exact mass: 348.0458
* Mol weight: 348.20

Reactions
* 2-O-(6-Phospho-alpha-mannosyl)-D-glycerate + H2O <=> D-Mannose 6-phosphate + D-Glycerate (R09645, EC 3.2.1.-)
* Protein N(pi)-phospho-L-histidine + 2-O-(alpha-D-Mannosyl)-D-glycerate <=> Protein histidine + 2-O-(6-Phospho-alpha-mannosyl)-D-glycerate (R11169, EC 2.7.1.195)

Pathways
* Phosphotransferase system (PTS) (map02060)

Cross-references
* PubChem: 51091021
* ChEBI: 60331 61001
* J-GLOBAL: J2.804.412G
